A KEGG ortholog group

## Reactions catalysed
  Glutathione + H2O <=> Cys-Gly + L-Glutamate (R00494)
  Glutathione + L-Amino acid <=> Cys-Gly + (5-L-Glutamyl)-L-amino acid (R01262)
  (5-L-Glutamyl)-peptide + Taurine <=> Peptide + 5-L-Glutamyl-taurine (R01687)
  Leukotriene C4 + Amino acid <=> Leukotriene D4 + 5-L-Glutamyl amino acid (R03867)
  R-S-Glutathione + H2O <=> R-S-Cysteinylglycine + L-Glutamate (R03916)
  3-Cyano-L-alanine + L-Glutamate <=> gamma-Glutamyl-beta-cyanoalanine + H2O (R03970)
  3-Aminopropiononitrile + L-Glutamate <=> gamma-Glutamyl-beta-aminopropiononitrile + H2O (R03971)
  (5-L-Glutamyl)-peptide + Se-Methyl-L-selenocysteine <=> Peptide + gamma-Glutamyl-Se-methylselenocysteine (R04935)

## Pathways
  Taurine and hypotaurine metabolism (map00430)
  Cyanoamino acid metabolism (map00460)
  Glutathione metabolism (map00480)
  Metabolic pathways (map01100)

## Functional classification
  KEGG Orthology (KO) > Brite Hierarchies > Protein families: metabolism > Peptidases and inhibitors
  Enzymes > 2. Transferases > 2.3  Acyltransferases > 2.3.2  Aminoacyltransferases > 2.3.2.2  gamma-glutamyltransferase
  Enzymes > 3. Hydrolases > 3.4  Acting on peptide bonds (peptidases) > 3.4.19  Omega peptidases > 3.4.19.13  glutathione gamma-glutamate hydrolase
  Peptidases and inhibitors > Threonine peptidases > Family T3: gamma-glutamyltransferase family

The ortholog described above: gamma-glutamyltranspeptidase / glutathione hydrolase
KEGG ortholog K00681
Symbol: ggt
EC: 2.3.2.2, 3.4.19.13

## Genes in model organisms
  Homo sapiens (human): GGT6, GGT1, GGT7, GGT5
  Mus musculus (house mouse): Ggt7, Ggt6
  Caenorhabditis elegans (nematode): Y7A9A.1
  Saccharomyces cerevisiae (budding yeast): ECM38
  Escherichia coli K-12 MG1655: ggt
  Bacillus subtilis subsp. subtilis 168: ggt, ywrD
  Rattus norvegicus (rat): Ggt7, Ggt6
  Danio rerio (zebrafish): ggt7
  Mycobacterium tuberculosis H37Rv: ggtA, ggtB
  Pseudomonas aeruginosa PAO1: PA0164, PA0361, ggt
  Synechocystis sp. PCC 6803: ggt

## Cross-references
  COG: COG0405
  GO: 0003840 0036374

## References
  West MB et al. Analysis of site-specific glycosylation of renal and hepatic gamma-glutamyl transpeptidase from normal human tissue. J Biol Chem 285:29511-24 (2010) doi:10.1074/jbc.M110.145938
  Minami H et al. Gamma-glutamyltranspeptidase, but not YwrD, is important in utilization of extracellular blutathione as a sulfur source in Bacillus subtilis. J Bacteriol 186:1213-4 (2004) doi:10.1128/JB.186.4.1213-1214.2004
